ntrk3a (ZFIN:ZDB-GENE-010126-3)
Organism: Danio rerio
Type: Gene Ontology causal activity model

Annotated activities:
- ntrk3a acts causally upstream of or within central nervous system development [PMID 9520329]
- ntrk3a acts causally upstream of or within negative regulation of apoptotic process [PMID 11023682]